TLR4 signal pathway in oxidative stress [,]
Roles of Toll-Like Receptors in Nitroxidative Stress in Mammals. Yao Li, et al. Cells. 2019 Jun;8(6):576. PMC6627996, F3

TLR4 signal pathway in oxidative stress [,]. TLR4 interacts with myeloid differentiation factor 2 (MD2), CD14, and specific ligand LPS receptors, then recruits downstream adaptors to activate MyD88− and TRIF-dependent pathway-mediated IRAK4-dependent NF-κB, which can trigger the transcription-promoting NO●. The GCHI-iNOS gene shows a significant increase in the expression of iNOS and NO, which accelerates the inflammatory response by reducing SOD activity and increasing MDA production. GSH eliminates free radicals and prevents oxidative damage.

Text mining of the figure suggests these Homo sapiens genes: CD14, TLR4, TIRAP, MYD88, IRAK4
